Pathway: CTP biosynthesis via de novo pathway
Organism: Sulfurovum sp. (strain NBC37-1)

Class: Pyrimidine metabolism

Sub-pathway: UDP from UMP (UMPK route)
Step 1 of 1: Uridylate kinase, gene pyrH (SUN_1747), UniProt A6QB35, EC 2.7.4.22
  UMP + ATP = UDP + ADP [RHEA:24400]
  Regulation: Allosterically activated by GTP. Inhibited by UTP.
  Location: Cytoplasm
  Evidence for the pathway: by sequence model
